Curated chemical-gene interactions, Comparative Toxicogenomics Database
Organism: Rattus norvegicus

The compound results in decreased expression of protein:
- Bbc3, Tp53 (PMID 18364113)
- Casp3 (PMID 15144874)
- Tgfa (PMID 12143041)

The compound results in decreased expression of mRNA:
- Bbc3 (PMID 19475672)
- Tp53 (PMID 34091999)

The compound results in decreased activity of protein:
- Casp3 (PMID 16687611)
- Tp53 (PMID 11279278)

The compound results in increased phosphorylation of protein:
- Ikbkb, Nfkbia (PMID 31618665)

The compound results in increased expression of protein:
- Rela (PMID 31618665)

Interactions in context:
- the compound inhibits the reaction [AGT protein modified form results in increased cleavage of CASP3 protein] (PMID 19808082)
- the compound inhibits the reaction [APP protein alternative form results in increased expression of BBC3 protein] (PMID 24567336)
- the compound inhibits the reaction [APP protein alternative form results in increased phosphorylation of TP53 protein] (PMID 24567336)
- the compound inhibits the reaction [triptolide results in increased expression of BAK1 protein] (PMID 30009776)
- the compound inhibits the reaction [[Cadmium Chloride results in increased abundance of Cadmium] which results in increased expression of BAX protein] (PMID 33031904)
- the compound inhibits the reaction [Camptothecin results in increased expression of BAX protein] (PMID 11279278)
- the compound inhibits the reaction [Doxorubicin results in increased expression of BAX protein] (PMID 18775851)
- the compound inhibits the reaction [Humic Substances results in increased expression of BAX protein] (PMID 18683188)
- the compound inhibits the reaction [Ropivacaine results in increased expression of BAX mRNA] (PMID 34091999)
- the compound inhibits the reaction [Ropivacaine results in increased expression of BAX protein] (PMID 34091999)
- the compound inhibits the reaction [triptolide results in increased expression of BAX protein] (PMID 30009776)
- the compound inhibits the reaction [[Cadmium Chloride results in increased abundance of Cadmium] which results in increased expression of BBC3 protein] (PMID 33031904)
- the compound inhibits the reaction [cyanoginosin LR results in increased expression of BBC3 protein] (PMID 31157505)
- the compound inhibits the reaction [Doxorubicin results in increased expression of BBC3 protein] (PMID 18775851)
- the compound inhibits the reaction [Arsenic Trioxide results in increased expression of BCL2 mRNA] (PMID 17487067)
- the compound inhibits the reaction [[Cadmium Chloride results in increased abundance of Cadmium] which results in decreased expression of BCL2 protein] (PMID 33031904)
- the compound inhibits the reaction [Doxorubicin results in decreased expression of BCL2 protein] (PMID 18775851)
- the compound inhibits the reaction [Ropivacaine results in decreased expression of BCL2 mRNA] (PMID 34091999)
- the compound inhibits the reaction [Ropivacaine results in decreased expression of BCL2 protein] (PMID 34091999)
- the compound inhibits the reaction [triptolide results in decreased expression of BCL2 protein] (PMID 30009776)
- the compound inhibits the reaction [triptolide results in decreased expression of BCL2L1 protein] (PMID 30009776)
- the compound inhibits the reaction [Isoproterenol results in increased expression of C3 protein] (PMID 32924446)
- the compound inhibits the reaction [Isoproterenol results in increased expression of C5 protein] (PMID 32924446)
- the compound inhibits the reaction [Doxorubicin results in increased cleavage of and results in increased activity of CASP12 protein] (PMID 16687611)
- the compound inhibits the reaction [Doxorubicin results in increased cleavage of and results in increased activity of CASP2 protein] (PMID 16687611)
- the compound inhibits the reaction [[Cadmium Chloride results in increased abundance of Cadmium] which results in increased cleavage of CASP3 protein] (PMID 33031904)
- the compound inhibits the reaction [cyanoginosin LR results in increased cleavage of CASP3 protein] (PMID 31157505)
- the compound inhibits the reaction [Diquat results in increased expression of CASP3 protein modified form] (PMID 29484840)
- the compound inhibits the reaction [Doxorubicin results in increased activity of CASP3 protein] (PMID 18775851)
- the compound inhibits the reaction [Doxorubicin results in increased cleavage of and results in increased activity of CASP3 protein] (PMID 16687611)
- the compound inhibits the reaction [Isoproterenol results in increased expression of CASP3 protein] (PMID 32924446)
- the compound inhibits the reaction [Lipopolysaccharides results in increased cleavage of CASP3 protein] (PMID 12665479)
- the compound inhibits the reaction [Ropivacaine results in increased cleavage of CASP3 protein] (PMID 34091999)
- the compound inhibits the reaction [Ropivacaine results in increased expression of CASP3 mRNA] (PMID 34091999)
- the compound inhibits the reaction [triptolide results in increased cleavage of CASP3 protein] (PMID 30009776)
- the compound inhibits the reaction [cordycepin results in increased cleavage of CASP7 protein] (PMID 24704558)
- the compound inhibits the reaction [Doxorubicin results in increased activity of CASP8 protein] (PMID 16687611)
- the compound inhibits the reaction [Asbestos, Amosite results in increased activity of CASP9 protein] (PMID 16357363)
- the compound inhibits the reaction [Doxorubicin results in increased activity of CASP9 protein] (PMID 16357363)
- the compound inhibits the reaction [Doxorubicin results in increased cleavage of and results in increased activity of CASP9 protein] (PMID 16687611)
- the compound inhibits the reaction [Doxorubicin results in increased cleavage of CASP9 protein] (PMID 18775851)
- the compound inhibits the reaction [Humic Substances results in increased cleavage of CASP9 protein] (PMID 18683188)
- the compound inhibits the reaction [Particulate Matter results in increased activity of CASP9 protein] (PMID 16946128)
- the compound inhibits the reaction [triptolide results in increased expression of CASP9 protein modified form] (PMID 30009776)
- the compound inhibits the reaction [Arsenic Trioxide results in increased expression of CCNG1 mRNA] (PMID 17487067)
- the compound inhibits the reaction [arecoline hydrobromide results in increased expression of CDKN1A mRNA] (PMID 17997002)
- the compound inhibits the reaction [arecoline hydrobromide results in increased expression of CDKN1A protein] (PMID 17997002)
- the compound inhibits the reaction [Arsenic Trioxide results in increased expression of CDKN1A mRNA] (PMID 17487067)
- the compound inhibits the reaction [Benzo(a)pyrene results in increased expression of CDKN1A mRNA] (PMID 26086121)
- the compound inhibits the reaction [Benzo(a)pyrene results in increased expression of CDKN1A protein] (PMID 26086121)
- the compound inhibits the reaction [cyanoginosin LR results in increased expression of CDKN1A protein] (PMID 31157505)
- the compound inhibits the reaction [TP53 protein results in increased expression of CDKN1A protein] (PMID 15144874)
- the compound inhibits the reaction [Camptothecin inhibits the reaction [RELA protein binds to CREBBP protein]] (PMID 13679428)
- the compound inhibits the reaction [Camptothecin promotes the reaction [TP53 protein binds to CREBBP protein]] (PMID 13679428)
- the compound promotes the reaction [RELA protein binds to CREBBP protein] (PMID 13679428)
- the compound inhibits the reaction [Doxorubicin affects the localization of CYCS protein] (PMID 16687611)
- the compound inhibits the reaction [Doxorubicin results in increased expression of FAS protein] (PMID 16687611)
- the compound inhibits the reaction [1-Methyl-4-phenylpyridinium results in increased activity of GLB1 protein] (PMID 33737050)
- the compound inhibits the reaction [1-Methyl-4-phenylpyridinium results in decreased expression of GPX4 protein] (PMID 33737050)
- the compound inhibits the reaction [triptolide results in decreased phosphorylation of IKBKB protein] (PMID 31618665)
- the compound inhibits the reaction [dibenzo(a,l)pyrene results in increased phosphorylation of MAPK1 protein] (PMID 16005925)
- the compound inhibits the reaction [Doxorubicin results in increased phosphorylation of and results in increased activity of MAPK1 protein] (PMID 16687611)
- the compound inhibits the reaction [Doxorubicin results in increased phosphorylation of and results in increased activity of MAPK10 protein] (PMID 16687611)
- the compound inhibits the reaction [dibenzo(a,l)pyrene results in increased phosphorylation of MAPK14 protein] (PMID 16005925)
- the compound inhibits the reaction [dibenzo(a,l)pyrene results in increased phosphorylation of MAPK3 protein] (PMID 16005925)
- the compound inhibits the reaction [Doxorubicin results in increased phosphorylation of and results in increased activity of MAPK3 protein] (PMID 16687611)
- the compound inhibits the reaction [Doxorubicin results in increased phosphorylation of and results in increased activity of MAPK9 protein] (PMID 16687611)
- the compound inhibits the reaction [Arsenic Trioxide results in increased expression of MDM2 mRNA] (PMID 17487067)
- the compound inhibits the reaction [Benzo(a)pyrene results in increased expression of NOS2 protein] (PMID 26086121)
- the compound inhibits the reaction [cordycepin results in increased cleavage of PARP1 protein] (PMID 24704558)
- the compound inhibits the reaction [cyanoginosin LR results in increased cleavage of PARP1 protein] (PMID 31157505)
- the compound inhibits the reaction [Doxorubicin results in increased cleavage of PARP1 protein] (PMID 16687611)
- the compound inhibits the reaction [Arsenic Trioxide results in increased expression of PCNA mRNA] (PMID 17487067)
- the compound inhibits the reaction [[Cadmium Chloride results in increased abundance of Cadmium] which results in increased expression of PMAIP1 protein] (PMID 33031904)
- the compound inhibits the reaction [Diquat results in increased expression of PTGS2 protein] (PMID 29484840)
- the compound inhibits the reaction [Humic Substances results in decreased expression of RB1 protein] (PMID 18683188)
- the compound inhibits the reaction [Lipopolysaccharides results in increased expression of RELA protein] (PMID 12665479)
- the compound inhibits the reaction [triptolide results in decreased expression of RELA protein] (PMID 31618665)
- the compound inhibits the reaction [Isoproterenol results in increased expression of S100A9 protein] (PMID 32924446)
- the compound inhibits the reaction [triptolide results in decreased expression of SLC2A1 protein] (PMID 31618665)
- the compound inhibits the reaction [triptolide results in decreased expression of SLC2A4 protein] (PMID 31618665)
- the compound inhibits the reaction [1-Methyl-4-phenylpyridinium results in decreased expression of SLC7A11 protein] (PMID 33737050)
- TP53 protein affects the reaction [the compound results in decreased expression of TGFA protein] (PMID 12143041)
- the compound inhibits the reaction [Diquat results in increased expression of TNF protein] (PMID 29484840)
- the compound inhibits the reaction [1-Methyl-4-phenylpyridinium results in increased expression of TP53 protein] (PMID 33737050)
- the compound inhibits the reaction [Arsenic Trioxide results in increased activity of TP53 protein] (PMID 17487067)
- the compound inhibits the reaction [[Cadmium Chloride results in increased abundance of Cadmium] which results in increased expression of TP53 protein] (PMID 33031904)
- the compound inhibits the reaction [Camptothecin results in increased activity of TP53 protein] (PMID 11279278, 13679428)
- the compound inhibits the reaction [Cisplatin results in increased activity of TP53 protein] (PMID 15315938)
- the compound inhibits the reaction [cyanoginosin LR results in increased expression of TP53 protein] (PMID 31157505)
- the compound inhibits the reaction [dibenzo(a,l)pyrene results in increased phosphorylation of TP53 protein] (PMID 16005925)
- the compound inhibits the reaction [Diquat results in increased expression of and affects the localization of TP53 protein] (PMID 29484840)
- the compound inhibits the reaction [Doxorubicin results in increased expression of and results in increased localization of TP53 protein modified form] (PMID 18775851)
- the compound inhibits the reaction [Doxorubicin results in increased expression of and results in increased phosphorylation of and results in increased activity of TP53 protein] (PMID 16687611)
- the compound inhibits the reaction [Doxorubicin results in increased phosphorylation of and results in increased localization of TP53 protein] (PMID 18775851)
- the compound inhibits the reaction [Isoproterenol results in increased expression of and results in increased phosphorylation of TP53 protein] (PMID 32924446)
- the compound inhibits the reaction [Lipopolysaccharides results in increased localization of TP53 protein] (PMID 12665479)
- the compound inhibits the reaction [Ropivacaine results in increased expression of TP53 mRNA] (PMID 34091999)
- the compound inhibits the reaction [Ropivacaine results in increased expression of TP53 protein] (PMID 34091999)
- the compound inhibits the reaction [TP53 protein results in increased susceptibility to Cisplatin] (PMID 15315938)
- the compound inhibits the reaction [triptolide results in increased expression of and results in increased phosphorylation of TP53 protein] (PMID 31618665)
- the compound inhibits the reaction [triptolide results in increased expression of TP53 protein] (PMID 30009776)
- the compound inhibits the reaction [triptolide results in increased expression of TP53 protein modified form] (PMID 30009776)
- the compound results in decreased expression of and results in decreased phosphorylation of TP53 protein (PMID 31618665)

Effects on cell and tissue processes:
- the compound inhibits the reaction [thallium nitrate results in increased apoptotic nuclear changes], in PC12 Cells (PMID 27412756)
- the compound inhibits the reaction [2-butenal results in increased apoptotic process], in Macrophages, Alveolar, Cell Line (PMID 23535401)
- the compound inhibits the reaction [[Cadmium Chloride results in increased abundance of Cadmium] which results in increased apoptotic process], in Fetus, Skull, Osteoblasts, Cells, Cultured (PMID 33031904)
- the compound inhibits the reaction [cordycepin results in increased apoptotic process], in Neuroglia, Cell Line, Tumor (PMID 24704558)
- the compound inhibits the reaction [cyanoginosin LR results in increased apoptotic process], in Testis, Cells, Cultured (PMID 31157505)
- the compound inhibits the reaction [Isoproterenol results in increased apoptotic process], in Myocytes, Cardiac, Cell Line (PMID 32924446)
- the compound inhibits the reaction [Ropivacaine results in increased apoptotic process], in Spinal Cord (PMID 34091999)
- the compound inhibits the reaction [triptolide results in increased apoptotic process], in Heart, Myoblasts, Cell Line (PMID 31618665)
- [the compound results in decreased activity of TP53 protein] inhibits the reaction [Cisplatin results in increased apoptotic process], in Kidney Tubules, Proximal, Cell Line (PMID 18310471)
- the compound inhibits the reaction [1-Methyl-4-phenylpyridinium results in decreased cellular metabolic process], in PC12 Cells (PMID 33737050)
- the compound inhibits the reaction [[Cadmium Chloride results in increased abundance of Cadmium] which results in decreased cellular metabolic process], in Fetus, Skull, Osteoblasts, Cells, Cultured (PMID 33031904)
- the compound inhibits the reaction [Isoproterenol results in decreased cellular metabolic process], in Myocytes, Cardiac, Cell Line (PMID 32924446)
- the compound inhibits the reaction [Ropivacaine results in decreased cellular metabolic process], in PC12 Cells (PMID 34091999)
- the compound inhibits the reaction [1-Methyl-4-phenylpyridinium results in increased cellular senescence], in PC12 Cells (PMID 33737050)
- the compound inhibits the reaction [[1-Methyl-4-phenylpyridinium results in increased cellular senescence] which results in increased activity of GLB1 protein], in PC12 Cells (PMID 33737050)
- the compound inhibits the reaction [Cisplatin results in decreased creatinine metabolic process], in Plasma (PMID 28414026)
- the compound inhibits the reaction [[Cisplatin results in decreased creatinine metabolic process] which results in increased abundance of Creatinine], in Plasma (PMID 28414026)
- the compound inhibits the reaction [Ropivacaine results in decreased detection of mechanical stimulus involved in sensory perception of pain], in Foot (PMID 34091999)
- the compound inhibits the reaction [[triptolide results in decreased glucose import] which results in decreased uptake of 2-(N-(7-nitrobenz-2-oxa-1,3-diazol-4-yl)amino)-2-deoxyglucose], in Heart, Myoblasts, Cell Line (PMID 31618665)
- the compound results in increased glucose import, in Heart, Myoblasts, Cell Line (PMID 31618665)
- [the compound results in increased glucose import] which results in increased uptake of 2-(N-(7-nitrobenz-2-oxa-1,3-diazol-4-yl)amino)-2-deoxyglucose, in Heart, Myoblasts, Cell Line (PMID 31618665)
- the compound inhibits the reaction [triptolide results in decreased glucose metabolic process], in Heart, Myoblasts, Cell Line (PMID 31618665)
- the compound results in increased glucose metabolic process, in Heart, Myoblasts, Cell Line (PMID 31618665)
- the compound inhibits the reaction [arecoline hydrobromide results in increased negative regulation of cell population proliferation], in Liver, Cell Line (PMID 17997002)
- the compound inhibits the reaction [Diquat results in increased negative regulation of cell population proliferation], in PC12 Cells (PMID 29484840)
- the compound inhibits the reaction [triptolide results in increased negative regulation of cell population proliferation], in Myoblasts, Cardiac, Cell Line (PMID 30009776)
- the compound inhibits the reaction [Benzo(a)pyrene affects nitric oxide biosynthetic process], in Liver, Epithelial Cells, Cell Line (PMID 26086121)
- the compound results in increased positive regulation of cell population proliferation, in Myoblasts, Cardiac, Cell Line (PMID 30009776)
- the compound inhibits the reaction [thallium nitrate analog results in increased positive regulation of cellular senescence], in PC12 Cells (PMID 27412756)
- the compound inhibits the reaction [Diquat results in increased positive regulation of inflammatory response], in PC12 Cells (PMID 29484840)
- the compound inhibits the reaction [triptolide results in decreased positive regulation of mitochondrial membrane potential], in Myoblasts, Cardiac, Cell Line (PMID 30009776)
- the compound inhibits the reaction [Diquat results in increased positive regulation of protein import into nucleus], in PC12 Cells (PMID 29484840)
- the compound inhibits the reaction [[Diquat results in increased positive regulation of protein import into nucleus] which affects the localization of TP53 protein], in PC12 Cells (PMID 29484840)
- the compound inhibits the reaction [triptolide results in increased positive regulation of protein import into nucleus], in Myoblasts, Cardiac, Cell Line (PMID 30009776)
- the compound inhibits the reaction [[triptolide results in increased positive regulation of protein import into nucleus] which affects the localization of TP53 protein], in Myoblasts, Cardiac, Cell Line (PMID 30009776)
- the compound inhibits the reaction [triptolide results in increased positive regulation of reactive oxygen species biosynthetic process], in Myoblasts, Cardiac, Cell Line (PMID 30009776)
- the compound affects protein import into nucleus, in Heart, Myoblasts, Cell Line (PMID 31618665)
- [the compound affects protein import into nucleus] which results in decreased import of TP53 protein, in Heart, Myoblasts, Cell Line (PMID 31618665)
- the compound inhibits the reaction [[triptolide affects protein import into nucleus] which results in increased import of TP53 protein], in Heart, Myoblasts, Cell Line (PMID 31618665)
- the compound inhibits the reaction [[Isoproterenol affects reactive oxygen species metabolic process] which results in increased abundance of Reactive Oxygen Species], in Myocytes, Cardiac, Cell Line (PMID 32924446)
- the compound inhibits the reaction [Benzo(a)pyrene affects regulation of mitochondrial membrane potential], in Liver, Epithelial Cells, Cell Line (PMID 26086121)
- the compound inhibits the reaction [cyanoginosin LR affects regulation of mitochondrial membrane potential], in Testis, Cells, Cultured, Mitochondria (PMID 31157505)
- the compound inhibits the reaction [Ropivacaine affects regulation of mitochondrial membrane potential], in PC12 Cells, Mitochondria (PMID 34091999)
- the compound inhibits the reaction [[Cadmium Chloride results in increased abundance of Cadmium] which results in increased release of cytochrome c from mitochondria], in Fetus, Skull, Osteoblasts, Cells, Cultured, Cytoplasm (PMID 33031904)
- the compound inhibits the reaction [cyanoginosin LR results in increased release of cytochrome c from mitochondria], in Testis, Cells, Cultured, Cytoplasm (PMID 31157505)
- the compound inhibits the reaction [Ropivacaine results in decreased transmission of nerve impulse], in Sciatic Nerve (PMID 34091999)
- the compound inhibits the reaction [Cisplatin results in decreased urate metabolic process], in Plasma (PMID 28414026)
- the compound inhibits the reaction [[Cisplatin results in decreased urate metabolic process] which results in increased abundance of Urea], in Plasma (PMID 28414026)

Compound: pifithrin (MeSH C121565)
